Target: BRD3
Organism: Homo sapiens
Identifier: Q15059
Protein name: Bromodomain-containing protein 3

Regulation collected from pathway and interaction resources:
1. BRD7 (Bromodomain-containing protein 7) induces transcription of BRD3 [SIGNOR, TRRUST; PMID 12600283]
2. hsa-miR-141-3p targets the mRNA of BRD3 [miRTarBase, ncRDeathDB; PMID 20053927]
3. hsa-miR-141-5p targets the mRNA of BRD3 [ncRDeathDB; PMID 20053927]
4. 132010322 inhibits BRD3 [SIGNOR; PMID 31969702]
5. Binding partners, no direction known: 121427831 [SIGNOR; PMID 29764999]; SPOP [BioGRID, HINT; PMID 28805821, 28805820, 28805822, 31026449]

Intercellular roles and location: intracellular, receptor